Category: pilocytic astrocytoma
Organism: Homo sapiens
Source: CancerGeneCensus, tumour types somatic

Members (3):
1. FAM131B, KIAA1549, SRGAP3